Organism: Homo sapiens
Source: HGNC, mainclass

Members (13):
DR1, HCFC1, KAT14, KAT2A, KAT2B, MBIP, POLE3, SGF29, TADA2A, TADA3, WDR5, YEATS2, ZZZ3

Category: ATAC complex